Organism: Homo sapiens

Regulation collected from pathway and interaction resources:
1. Binding partners, no direction known: COPS3 [HINT, IntAct, SPIKE; PMID 17353931, 32814053, 17145710]; F8 [HPRD, Lit-BM-17, SPIKE; PMID 11574539, 16189514]; FAM9B [HINT, IntAct; PMID 25910212, 25416956, 31515488]; FKBP4 [HPRD, Lit-BM-17, SPIKE; PMID 10051602, 16189514]; MAGEA11 [HPRD, IntAct, SPIKE; PMID 16189514, 32296183]; PEX7 [BioGRID, HINT, HPRD, SPIKE; PMID 9326939, 33961781, 16189514]; TOM1L1 [HPRD, SPIKE; PMID 16169070]

Intercellular roles and location: intracellular

Target: PHYH
Identifier: O14832
Protein name: Phytanoyl-CoA dioxygenase, peroxisomal